Serotonin directly increases PTHrP synthesis in the mammary gland and indirectly through regulation of the Hedgehog signaling pathway
TRIENNIAL LACTATION SYMPOSIUM/BOLFA: Serotonin and the regulation of calcium transport in dairy cows. L. L. Hernandez. J Anim Sci. 2017 Dec;95(12):5711-5719. PMC6292306, F2

Serotonin directly increases PTHrP synthesis in the mammary gland and indirectly through regulation of the Hedgehog signaling pathway. Serotonin was shown to direct transcription of sonic hedgehog (Shh) in the mammary gland through methylation of Shh transcriptional start sites. The Shh pathway is known to be upstream of parathyroid hormone-related protein (PTHrP). Increased Shh also increases PTHrP, in addition to the direct induction of PTHrP synthesis by serotonin in the mammary epithelium. Serotonin's induction of PTHrP is critical for the release of calcium from bone during lactation. Abbreviations: M = methylation, CaSR = calcium sensing receptor, ORAI1 = calcium release-activated calcium channel protein 1, TSS1 = transcriptional start site 1 , TSS2 = transcriptional start site 2, PMCA2 = plasma membrane calcium-ATPase 2.

Possible Homo sapiens genes, matched automatically to the figure's text: ORAI1, CASR, SHH
